# dihydrophenazinedicarboxylate synthase
KEGG ortholog K20262
Symbol: phzG
EC: 1.10.3.16

## Reactions catalysed
- (1R,6R)-1,4,5,5a,6,9-Hexahydrophenazine-1,6-dicarboxylate + Oxygen <=> (1R,10aS)-1,4,10,10a-Tetrahydrophenazine-1,6-dicarboxylate + Hydrogen peroxide (R11489)
- (1R,10aS)-1,4,10,10a-Tetrahydrophenazine-1,6-dicarboxylate + Oxygen <=> (5aS)-5,5a-Dihydrophenazine-1,6-dicarboxylate + Hydrogen peroxide (R11490)
- (1R,10aS)-1,4,10,10a-Tetrahydrophenazine-1-carboxylate + Oxygen <=> (10aS)-10,10a-Dihydrophenazine-1-carboxylate + Hydrogen peroxide (R11491)
- (1R)-1,4,5,10-Tetrahydrophenazine-1-carboxylate + Oxygen <=> 5,10-Dihydrophenazine-1-carboxylate + Hydrogen peroxide (R11492)

## Pathways
- Phenazine biosynthesis (map00405)
- Metabolic pathways (map01100)
- Biosynthesis of secondary metabolites (map01110)
- Quorum sensing (map02024)

## Modules
- Pyocyanine biosynthesis, chorismate => pyocyanine (M00835)

## Functional classification
- Enzymes > 1. Oxidoreductases > 1.10  Acting on diphenols and related substances as donors > 1.10.3  With oxygen as acceptor > 1.10.3.16  dihydrophenazinedicarboxylate synthase

## Genes in model organisms
- Pseudomonas aeruginosa PAO1: phzG2, phzG1

## Cross-references
- COG: COG0259

## References
- Mavrodi DV et al. Functional analysis of genes for biosynthesis of pyocyanin and phenazine-1-carboxamide from Pseudomonas aeruginosa PAO1. J Bacteriol 183:6454-65 (2001) doi:10.1128/JB.183.21.6454-6465.2001
- Xu N et al. Trapped intermediates in crystals of the FMN-dependent oxidase PhzG provide insight into the final steps of phenazine biosynthesis. Acta Crystallogr D Biol Crystallogr 69:1403-13 (2013) doi:10.1107/S0907444913008354
